Organism: Mus musculus
Source: CORUM
Purification: cosedimentation
Reference: PMID 8463324

Subunits (4):
- Pola1 (polymerase (DNA directed), alpha 1): DNA polymerase alpha catalytic subunit
- Prim1 (DNA primase, p49 subunit): DNA primase small subunit
- Prim2 (DNA primase, p58 subunit): DNA primase large subunit
- Pola2 (polymerase (DNA directed), alpha 2): DNA polymerase alpha subunit B

Complex: DNA polymerase alpha-primase complex
In growing mouse FM3A cells, the transcripts of the four subunits are present throughout the cell cycle and increase slightly prior to the S phase.
Functions: DNA replication; nucleus
